ubiT-yhbS
Escherichia coli K-12 MG1655, RegulonDB 14.5

Location: 3300255-3301276, reverse strand
Promoter sequences: the transcription start is the capital letter

Genes in order:
1. ubiT (b3157): anaerobic ubiquinone biosynthesis accessory factor UbiT
2. yhbS (b3156): putative N-acetyltransferase YhbS

Transcription units:
- ubiT, yhbS, from promoter ubiTp1, start -92 from ubiT, sequence tagttaaccttgctgcgacaatttttgatttaaggcagttaaagttgtattggtggtagcAgcaatttcatatggaattgt. Weak evidence.
- ubiT, yhbS, from promoter ubiTp2, start -25 from ubiT, sequence tcatatggaattgttgatttataccgctatgttatttttctgatatggcaaaataggatgAttgttgaaacagggagtaaa; repressed by CsgD. Weak evidence.
